Alpha-ribazole biosynthesis in Salmonella heidelberg (strain SL476)

Class: Nucleoside biosynthesis

Sub-pathway: alpha-ribazole from 5,6-dimethylbenzimidazole
Step 1 of 2: Nicotinate-nucleotide--dimethylbenzimidazole phosphoribosyltransferase, gene cobT (SeHA_C2238), UniProt B4T8W8, EC 2.4.2.21
  5,6-dimethylbenzimidazole + nicotinate beta-D-ribonucleotide = alpha-ribazole 5'-phosphate + nicotinate + H(+) [RHEA:11196]
  Evidence for the pathway: by sequence model
